MNXR119451: reaction in the MetaNetX namespace

Reaction: an [E1 ubiquitin-activating enzyme]-L-cysteine (MNXM146365) + an [N-terminal E2 ubiquitin-conjugating enzyme]-S-ubiquitinyl-L-cysteine (MNXM148073) = an [E1 ubiquitin-activating enzyme]-S-ubiquitinyl-L-cysteine (MNXM146367) + an [N-terminal E2 ubiquitin-conjugating enzyme]-L-cysteine (MNXM148057)
Mass and charge balanced.
Compounds:
- an [E1 ubiquitin-activating enzyme]-L-cysteine (MNXM146365; metacycM:Ubiquitin-activating-protein-E1-L-cys), C3H5NOS*2, charge 0, SMILES [*]N[C@@H](CS)C([*])=O
- an [N-terminal E2 ubiquitin-conjugating enzyme]-S-ubiquitinyl-L-cysteine (MNXM148073; metacycM:S-ubi-N-term-specific-UCP-E2-L-cysteine), C5H7N2O2S*3, charge 0, SMILES [*]NCC(=O)SC[C@H](N[*])C([*])=O
- an [E1 ubiquitin-activating enzyme]-S-ubiquitinyl-L-cysteine (MNXM146367; metacycM:S-ubiquitinyl-UAP-E1-L-cysteine), C5H7N2O2S*3, charge 0, SMILES [*]NCC(=O)SC[C@H](N[*])C([*])=O
- an [N-terminal E2 ubiquitin-conjugating enzyme]-L-cysteine (MNXM148057; metacycM:N-terminal-specific-UCP-E2-L-cysteine), C3H5NOS*2, charge 0, SMILES [*]N[C@@H](CS)C([*])=O

The same reaction in each source database:
- MetaCyc RXN-15563: an [E1 ubiquitin-activating enzyme]-S-ubiquitinyl-L-cysteine + an [N-terminal E2 ubiquitin-conjugating enzyme]-L-cysteine => an [E1 ubiquitin-activating enzyme]-L-cysteine + an [N-terminal E2 ubiquitin-conjugating enzyme]-S-ubiquitinyl-L-cysteine
